OTULIN (OTU deubiquitinase with linear linkage specificity)
Homo sapiens, PhosphoSitePlus regulatory sites

Protein type: EC 3.4.19.12
UniProt: Q96BN8

Modified sites with a known effect (3):
- Y56 phosphorylation: AEHEEDMyRAADEIE | function: molecular association, regulation | process: carcinogenesis, induced; transcription, induced; signaling pathway regulation; transcription, inhibited | protein binding: RNF31 (disrupted); CTNNB1 (induced) | note: Wnt/?-catenin pathway | PMID 24726323; 24726327; 32770022
- K64 ubiquitylation: RAADEIEkEKELLIH | function: protein conformation | protein binding: FAM105B (induced) | note: genotoxic stress induces FAM105B dimerization, FAM105B self-deubiquitination, NF-kB Activation | PMID 35939695
- K66 ubiquitylation: ADEIEKEkELLIHER | function: protein conformation | protein binding: FAM105B (induced) | note: genotoxic stress induces FAM105B dimerization, FAM105B self-deubiquitination, NF-kB Activation | PMID 35939695
